# PdhR regulon

Organism: Shewanella sp MR-4
Source: RegPrecise 3
Regulator type: Transcription factor
Regulation mode: repressor
Size: 12 genes in 5 operons
Method: comparative genomics reconstruction; positions are relative to the first gene's start codon

Regulated operons:
- aceB-aceA. Sites: AAGTTGTCTGACAAATT at -306 (score 4.6); TCTTGGTCAGACCAATT at -214 (score 5.8). Genes: aceB (Shewmr4_2767): Malate synthase (EC 2.3.3.9); aceA (Shewmr4_2766): Isocitrate lyase (EC 4.1.3.1).
- pdhR-aceE-aceF-lpdA. Sites: AAATGGTCTGACCCCAT at -175 (score 4.4); AATTGGTAAGACCAATT at -38 (score 6.4). Genes: pdhR (Shewmr4_0427): Transcriptional repressor for pyruvate dehydrogenase complex, GntR family; aceE (Shewmr4_0428): Pyruvate dehydrogenase E1 component (EC 1.2.4.1); aceF (Shewmr4_0429): Dihydrolipoamide acetyltransferase component of pyruvate dehydrogenase complex (EC 2.3.1.12); lpdA (Shewmr4_0430): Dihydrolipoamide dehydrogenase of pyruvate dehydrogenase complex (EC 1.8.1.4) @ Dihydrolipoamide dehydrogenase (EC 1.8.1.4).
- oadG-oadA-oadB. Site: AATTGGTCTTACCAATT at -79 (score 6.4). Genes: oadG (Shewmr4_2987): Oxaloacetate decarboxylase gamma chain (EC 4.1.1.3); oadA (Shewmr4_2986): Oxaloacetate decarboxylase alpha chain (EC 4.1.1.3); oadB (Shewmr4_2985): Oxaloacetate decarboxylase beta chain (EC 4.1.1.3).
- pflB-pflA. Site: AATTGGTCTTACCAATT at -246 (score 6.4). Genes: pflB (Shewmr4_1494): Pyruvate formate-lyase (EC 2.3.1.54); pflA (Shewmr4_1493): Pyruvate formate-lyase activating enzyme (EC 1.97.1.4).
- focA. Site: AATTGGTATGACCAATT at -254 (score 6.4). Genes: focA (Shewmr4_1495): formate transporter.

Biological process: Pyruvate metabolism
Effector: Pyruvate
Regulator family: GntR/Others
Regulator locus tag: Shewmr4_0427
Regulog: PdhR - Shewanellaceae
